Enalaprilat (USP)
KEGG drug D03769
Also called: Enalaprilat dihydrate; Vasotec (TN)

Properties:
- Formula: C18H24N2O5. 2H2O
- Exact mass: 384.1897
- Mol weight: 384.42

Efficacy:
- Antihypertensive, Angiotensin-converting enzyme inhibitor

Diseases:
- Hypertension

Targets:
- ACE (CD143)

Pathways of the targets:
- Renin-angiotensin system (hsa04614)

Class:
- Cardiovascular agent
- DG01925  Renin-angiotensin system inhibitor
- DG01501  Angiotensin-converting enzyme inhibitor
- DG03231  Antihypertensive
- DG01501  Angiotensin-converting enzyme inhibitor

Classification:
- Drug groups > Cardiovascular agent > DG01925  Renin-angiotensin system inhibitor > DG01501  Angiotensin-converting enzyme inhibitor
- Drug groups > Cardiovascular agent > DG03231  Antihypertensive > DG01501  Angiotensin-converting enzyme inhibitor
- Drug classes > Cardiovascular agent > DG01501  Angiotensin-converting enzyme inhibitor
- Drug classes > Cardiovascular agent > DG03231  Antihypertensive
- Target-based classification of drugs > Peptidases and inhibitors > Metallo peptidases > Family M2 > ACE (CD143)

Comment:
- Product: D03769<US>

Cross-references:
- CAS: 84680-54-6
- PubChem: 17397858
- ChEBI: 59877
- LigandBox: D03769
- NIKKAJI: J2.209.946I
